MNXR149247: rxn885_c

Reaction: NADH (MNXM10) + acetyl-CoA (MNXM1104266) + FADH2 (MNXM1105762) + diphosphate (MNXM11) + 4 H(+) (MNXM1) + AMP (MNXM728294) + salicylate (MNXM730078) = 3-(2-hydroxyphenyl)propanoate (MNXM1133) + FAD (MNXM1364149) + ATP (MNXM3) + CoA (MNXM727276) + NAD(+) (MNXM8) + 2 H2O (WATER)
Mass and charge balanced.
Compounds:
- NADH (MNXM10; chebi:57945), C21H27N7O14P2, charge -2, SMILES NC(=O)C1=CN([C@@H]2O[C@H](COP(=O)([O-])OP(=O)([O-])OC[C@H]3O[C@@H](N4C=NC5=C4N=CN=C5N)[C@H](O)[C@@H]3O)[C@@H](O)[C@H]2O)C=CC1
- acetyl-CoA (MNXM1104266; chebi:57288), C23H34N7O17P3S, charge -4, SMILES CC(=O)SCCNC(=O)CCNC(=O)[C@H](O)C(C)(C)COP(=O)([O-])OP(=O)([O-])OC[C@H]1O[C@@H](N2C=NC3=C2N=CN=C3N)[C@H](O)[C@@H]1OP(=O)([O-])[O-]
- FADH2 (MNXM1105762; chebi:58307), C27H33N9O15P2, charge -2, SMILES CC1=CC2=C(C=C1C)N(C[C@H](O)[C@H](O)[C@H](O)COP(=O)([O-])OP(=O)([O-])OC[C@H]1O[C@@H](N3C=NC4=C3N=CN=C4N)[C@H](O)[C@@H]1O)C1=C(N2)C(=O)NC(=O)N1
- diphosphate (MNXM11; chebi:33019), HO7P2, charge -3, SMILES [H]OP(=O)([O-])OP(=O)([O-])[O-]
- H(+) (MNXM1; mnx:PROTON), H, charge 1, SMILES [H+]
- AMP (MNXM728294; chebi:456215), C10H12N5O7P, charge -2, SMILES NC1=NC=NC2=C1N=CN2[C@@H]1O[C@H](COP(=O)([O-])[O-])[C@@H](O)[C@H]1O
- salicylate (MNXM730078; chebi:30762), C7H5O3, charge -1, SMILES O=C([O-])C1=C(O)C=CC=C1
- 3-(2-hydroxyphenyl)propanoate (MNXM1133; chebi:46957), C9H9O3, charge -1, SMILES O=C([O-])CCC1=C(O)C=CC=C1
- FAD (MNXM1364149; chebi:57692), C27H33N9O15P2, charge 0, SMILES CC1=CC2=C(C=C1C)N(C[C@H](O)[C@H](O)[C@H](O)COP(=O)(O)OP(=O)(O)OC[C@H]1O[C@@H](N3C=NC4=C3N=CN=C4N)[C@H](O)[C@@H]1O)C1=NC(=O)NC(=O)C1=N2
- ATP (MNXM3; chebi:30616), C10H12N5O13P3, charge -4, SMILES NC1=NC=NC2=C1N=CN2[C@@H]1O[C@H](COP(=O)([O-])OP(=O)([O-])OP(=O)([O-])[O-])[C@@H](O)[C@H]1O
- CoA (MNXM727276; chebi:57287), C21H32N7O16P3S, charge -4, SMILES CC(C)(COP(=O)([O-])OP(=O)([O-])OC[C@H]1O[C@@H](N2C=NC3=C2N=CN=C3N)[C@H](O)[C@@H]1OP(=O)([O-])[O-])[C@@H](O)C(=O)NCCC(=O)NCCS
- NAD(+) (MNXM8; chebi:57540), C21H26N7O14P2, charge -1, SMILES NC(=O)C1=CC=C[N+]([C@@H]2O[C@H](COP(=O)([O-])OP(=O)([O-])OC[C@H]3O[C@@H](N4C=NC5=C4N=CN=C5N)[C@H](O)[C@@H]3O)[C@@H](O)[C@H]2O)=C1
- H2O (WATER; mnx:WATER), H2O, charge 0, SMILES [H]O[H]

The same reaction in each source database:
- ModelSEED rxn03826 (rxn885_c): 2 H2O + ATP + NAD + CoA + FAD + Melilotate = NADH + PPi + AMP + Acetyl-CoA + 3 H+ + SALC + FADH2
- ModelSEED rxn31781 (rxn885_p): 2 H2O + ATP + NAD + CoA + FAD + Melilotate = NADH + PPi + AMP + Acetyl-CoA + 3 H+ + SALC + FADH2
- ModelSEED rxn31985 (rxn885_v): 2 H2O + ATP + NAD + CoA + FAD + Melilotate = NADH + PPi + AMP + Acetyl-CoA + 3 H+ + SALC + FADH2
